Pathway: tetrahydrofolate interconversion
Organism: Beijerinckia indica subsp. indica (strain ATCC 9039 / DSM 1715 / NCIMB 8712)

Class: One-carbon metabolism

Member: Formate--tetrahydrofolate ligase, gene fhs (Bind_1654), UniProt B2IC30, EC 6.3.4.3
  (6S)-5,6,7,8-tetrahydrofolate + formate + ATP = (6R)-10-formyltetrahydrofolate + ADP + phosphate [RHEA:20221]
  Evidence for the pathway: by sequence model
Member: Serine hydroxymethyltransferase, gene glyA (Bind_1225), UniProt B2IJJ3, EC 2.1.2.1
  (6R)-5,10-methylene-5,6,7,8-tetrahydrofolate + glycine + H2O = (6S)-5,6,7,8-tetrahydrofolate + L-serine [RHEA:15481]
  Cofactors: pyridoxal 5'-phosphate
  Location: Cytoplasm
  Evidence for the pathway: by sequence model
